Ligand: acetyl-podocarpic dimer
Type: synthetic organic

Targets:
Liver X receptor-α [NR1H3] (agonist; pEC50 9.0; human; PMID 11790770)
Liver X receptor-β [NR1H2] (agonist; pEC50 9.0; human; PMID 11790770)